A KEGG ortholog group

Functional classification
KEGG Orthology (KO) > Brite Hierarchies > Protein families: genetic information processing > Chromosome and associated proteins
Chromosome and associated proteins > Eukaryotic type > Centromeric chromatin formation proteins > Kinetochore proteins > KMN network proteins > NDC80 complex

The ortholog described above: kinetochore protein Spc24, animal type
KEGG ortholog K11549
Symbol: SPBC24, SPC24

Genes in model organisms
Homo sapiens (human): SPC24
Mus musculus (house mouse): Spc24
Rattus norvegicus (rat): Spc24
Danio rerio (zebrafish): spc24

References
McCleland ML et al. The vertebrate Ndc80 complex contains Spc24 and Spc25 homologs, which are required to establish and maintain kinetochore-microtubule attachment. Curr Biol 14:131-7 (2004) doi:10.1016/j.cub.2003.12.058
